Avermectin B1b aglycone (cpd08760) in ModelSEED biochemistry

formula C33H46O8, charge 0, mass 570.0; SMILES CC1=C[C@H]2C(=O)O[C@H]3C[C@@H](C/C=C(\C)[C@@H](O)[C@@H](C)/C=C/C=C4\CO[C@H]([C@@H]1O)[C@@]42O)O[C@@]1(C=C[C@H](C)[C@@H](C(C)C)O1)C3; InChIKey IVLVHFFFOVKPKM-XMGCMGKSSA-N

KEGG C11963

Formed in:
- NADPH + H+ + 5-Oxoavermectin ''1b'' aglycone <=> NADP + Avermectin B1b aglycone (rxn04336)
Consumed in:
- S-Adenosyl-L-methionine + Avermectin B1b aglycone <=> S-Adenosyl-homocysteine + H+ + Avermectin A1b aglycone (rxn04340, EC 2.1.1.-)
- dTDP-L-oleandrose + Avermectin B1b aglycone <=> H+ + dTDP + Avermectin B1b monosaccharide (rxn04357, EC 2.4.1.-)